MRP2 substrate
KEGG drug group DG02965

## Class
* Transporter substrate

## Members
* D01966  Ezetimibe (JAN/USP/INN)  <JP/US>
